Pathway figure: Autophagy in hepatocellular carcinoma: friend or foe
Paper: The role of autophagy in hepatocellular carcinoma: friend or foe. Lian Liu, et al. Oncotarget. 2017 Aug 22;8(34):57707-57722. PMC5593678, Figure 2
Possible Homo sapiens genes, matched automatically to the figure's text: EGFR, PTEN, GAPT, RHEB, EIF2A, ATF4

Caption: (A) PI3K/AKT/mTOR pathway: Binding of growth factors to the corresponding receptors such as EGFR triggers PI3K. Then activated PI3K catalyzes the production of PIP3 which phosphorylates and activates the AKT serine/threonine kinase. Subsequently, the phosphorylated AKT activates mTORC1 resulting in repression of autophagy. Besides, activated AKT causes inactivation of TSC1/TSC2 that eventually leads to the activation of Rheb. Rheb subsequently activates mTORC1 which results in the same effect on autophagy. In addition to activating mTORC1 directly or indirectly, active AKT can also directly regulate transcription factors FOXOs resulting in inhibition of autophagy. (B) ERK/MAPK pathway: Extracellular molecules EGF, IGF or the like, bind with cell surface receptors EGFR or IGFR which then stimulate Ras. Therefore, Ras switches from inactive (GDP-bound) to the active (GTP-bound) form. Activated Ras binds to and recruits Raf kinases to the cell membrane for Raf dimerization and activation. Subsequently, activated Raf phosphorylates and activates MEK; MEK in turn phosphorylates and activates ERK/MAPK. Last, phosphorylated ERK directly activates autophagy or phosphorylates a variety of substrates in the membranes, cytoskeletal compartments, cytosol, and nucleus which can trigger autophagy by inhibiting mTORC1. (C) PERK pathway: Under conditions of accumulation of misfolded or unfolded proteins, GRP78 binds to these proteins, permitting the release of PERK, leading to activation of PERK. Activated PERK then phosphorylates eIF2α. PERK-eIF2α activation paradoxically increases the translation of ATF4, ATF4 activates transcription factor CHOP homologous protein. Last, ATF4 and CHOP cooperatively induce autophagy. (D) Wnt/β-catenin pathway: In the absence of Wnt signal (Off state), β-catenin is phosphorylated by APC/Axin/GSK-3β complex, resulting in the ubiquitination and proteasomal degradation of β-catenin. However, in the presence of Wnt ligand (On state), GSK-3β is displaced from the APC/Axin/GSK-3β complex which prevents β-catenin from being phosphorylated and subsequent proteasomal degradation. Thus, the concentration of β-catenin is increased in cytoplasm. A growing number of β-catenin limits autophagy in nutrient rich condition. While β-catenin itself is specifically targeted for degradation by autophagy in starvation stress.
